hsa-miR-589-5p
Homo sapiens, DIANA-TarBase

Experimentally supported targets (81):
- ABHD17B (abhydrolase domain containing 17B, depalmitoylase)
- ADAM10 (ADAM metallopeptidase domain 10)
- AFF1 (ALF transcription elongation factor 1)
- AP1G2 (adaptor related protein complex 1 subunit gamma 2)
- AP3S2 (adaptor related protein complex 3 subunit sigma 2)
- APMAP (adipocyte plasma membrane associated protein)
- ARHGAP18 (Rho GTPase activating protein 18)
- ARHGEF9 (Cdc42 guanine nucleotide exchange factor 9)
- ARL8A (ARF like GTPase 8A)
- AVL9 (AVL9 cell migration associated)
- BAZ1A (bromodomain adjacent to zinc finger domain 1A)
- C18orf32 (chromosome 18 open reading frame 32)
- C1RL (complement C1r subcomponent like)
- CAMSAP1 (calmodulin regulated spectrin associated protein 1)
- CD84 (CD84 molecule)
- CDC25B (cell division cycle 25B)
- CMAS (cytidine monophosphate N-acetylneuraminic acid synthetase)
- COPA (coat protein complex I subunit alpha)
- COPS2 (COP9 signalosome subunit 2)
- CPNE1 (copine 1)
- CRK (CRK proto-oncogene, adaptor protein)
- CSRNP1 (cysteine and serine rich nuclear protein 1)
- CXXC1 (CXXC finger protein 1)
- DDHD1 (DDHD domain containing 1)
- DDX60 (DExD/H-box helicase 60)
- DHX8 (DEAH-box helicase 8)
- DNM2 (dynamin 2)
- FERRY3 (FERRY endosomal RAB5 effector complex subunit 3)
- FLI1 (Fli-1 proto-oncogene, ETS transcription factor)
- FMNL3 (formin like 3)
- GNAI2 (G protein subunit alpha i2)
- HAPSTR1 (HUWE1 associated protein modifying stress responses)
- HLA-DPA1 (major histocompatibility complex, class II, DP alpha 1)
- IER2 (immediate early response 2)
- IRAK1 (interleukin 1 receptor associated kinase 1)
- KBTBD6 (kelch repeat and BTB domain containing 6)
- KIAA1586 (KIAA1586)
- KSR1 (kinase suppressor of ras 1)
- LIG4 (DNA ligase 4)
- LRIF1 (ligand dependent nuclear receptor interacting factor 1)
- MAML1 (mastermind like transcriptional coactivator 1)
- METRNL (meteorin like, glial cell differentiation regulator)
- NFKB1 (nuclear factor kappa B subunit 1)
- NFKBIZ (NFKB inhibitor zeta)
- NR3C1 (nuclear receptor subfamily 3 group C member 1)
- NR6A1 (nuclear receptor subfamily 6 group A member 1)
- NUFIP2 (nuclear FMR1 interacting protein 2)
- OAS2 (2'-5'-oligoadenylate synthetase 2)
- OTUD1 (OTU deubiquitinase 1)
- PDCD1LG2 (programmed cell death 1 ligand 2)
- PHAF1 (phagophore assembly factor 1)
- PIGB (phosphatidylinositol glycan anchor biosynthesis class B)
- PLA1A (phospholipase A1 member A)
- PLIN2 (perilipin 2)
- PTPRC (protein tyrosine phosphatase receptor type C)
- RAB20 (RAB20, member RAS oncogene family)
- RAD9A (RAD9 checkpoint clamp component A)
- RBL1 (RB transcriptional corepressor like 1)
- REL (REL proto-oncogene, NF-kB subunit)
- RFX5 (regulatory factor X5)
- RHBDD1 (rhomboid domain containing 1)
- RHPN2 (rhophilin Rho GTPase binding protein 2)
- RIC1 (RIC1 partner of RAB6A GEF complex)
- SERPINB9 (serpin family B member 9)
- SESN3 (sestrin 3)
- SESTD1 (SEC14 and spectrin domain containing 1)
- SET (SET nuclear proto-oncogene)
- SHCBP1 (SHC binding and spindle associated 1)
- SLC50A1 (solute carrier family 50 member 1)
- SLK (STE20 like kinase)
- SREK1 (splicing regulatory glutamic acid and lysine rich protein 1)
- STIM1 (stromal interaction molecule 1)
- TP53INP1 (tumor protein p53 inducible nuclear protein 1)
- TRAM2 (translocation associated membrane protein 2)
- TRIM26 (tripartite motif containing 26)
- TRMT112 (tRNA methyltransferase activator subunit 11-2)
- TTBK2 (tau tubulin kinase 2)
- WNK1 (WNK lysine deficient protein kinase 1)
- ZC3H10 (zinc finger CCCH-type containing 10)
- ZKSCAN8 (zinc finger with KRAB and SCAN domains 8)
- ZNF367 (zinc finger protein 367)
